Patient-Specific Data Fusion Defines Prognostic Cancer Subtypes
Patient-Specific Data Fusion Defines Prognostic Cancer Subtypes. Yinyin Yuan, et al. PLoS Comput Biol. 2011 Oct;7(10):e1002227. PMC3197649, F3

The node color in the network modules indicates the type of alterations relative to this cluster: red - copy number gain or over-expression, green - copy number loss or under-expression. The shape of nodes indicates the type of data: square - copy number, round - expression. (B) the KEGG pathway enrichment maps for PSDF 1 and 2. The node colors indicate the significance of enrichment result and the thickness of the edges indicates the amount of overlaps between pathways.

Text mining of the figure suggests these Homo sapiens genes: CYCS, POLR1C, KPNA2, PRKRA, ANAPC7, FBXO5, KCNK15, NME1, COPS5, PARD6B, NBN, PTTG1, BMP7, CHEK2, BLM, CDC20, CEBPZ, ATAD2, NCOA3, CAPN1, TP53RK, TINAG, E2F1, RRM2B, TERF1, PDGFRB, NEFL, CDC25C, CCNA2, CDT1, VIM, CCND1, IFI16, ZHX1, EIF2S2, PTPN2, YWHAZ, ZHX2, PRKDC, MYBL2, FABP4, CDK2, PTK2, FOXM1, PLEKHM1, CCNE2, MCM4, PPP1CB, PRC1, SRC, MAPRE1, CCNB2, COL3A1, BIRC5, PTPN1, PAG1, DOK2, MCM2, AURKB, KIF23, HCK, CDCA8, ELMO1, CENPA
